GRK2
Organism: Homo sapiens
Identifier: P25098
Protein name: G protein-coupled receptor kinase 2

Regulation collected from pathway and interaction resources:
1. CDK2 (Cyclin-dependent kinase 2) inhibits GRK2 [HPRD, PhosphoSite, REACH, SIGNOR, Sparser, iPTMnet, phosphoELM; PMID 11120772, 22193721, 33806062, 20080565, 21852138, 31432234]
2. MAPK3 (Mitogen-activated protein kinase 3) inhibits (majority of sources) or activates GRK2 [HPRD, HPRD-phos, Kinexus, PhosphoPoint, PhosphoSite, REACH, RLIMS-P, SIGNOR, Sparser, Wang, iPTMnet, phosphoELM; PMID 10574913, 10727525, 18088087, 18767875, 19651622, 23772028]
3. SRC (Proto-oncogene tyrosine-protein kinase Src) activates (majority of sources) or inhibits GRK2 [CA1, Cui2007, HPRD, Kinexus, PhosphoSite, SIGNOR, SPIKE, Wang, iPTMnet; PMID 11278940, 12624098, 16725308, 11566877, 16189514]
4. MDM2 (E3 ubiquitin-protein ligase Mdm2) inhibits GRK2 [BioGRID, HPRD, HPRD-phos, SIGNOR, SPIKE; PMID 17006543, 26228571, 30703414, 33806062]
5. EGF (Pro-epidermal growth factor) activates GRK2 [HPRD, Sparser, Wang; PMID 15620700, 31432234, 33806062]
6. EGFR (Epidermal growth factor receptor) activates GRK2 [HPRD, NetPath, REACH, SIGNOR, SPIKE, iPTMnet; PMID 15620700, 18463167, 23904266]
7. GNB2 (Guanine nucleotide-binding protein G(I)/G(S)/G(T) subunit beta-2) activates GRK2 [CA1; PMID 1325672, 1962211, 8416978]
8. NCS1 (Neuronal calcium sensor 1) inhibits GRK2 [HPRD, SIGNOR, SPIKE; PMID 12351722, 16189514]
9. PRKCA (Protein kinase C alpha type) inhibits (majority of sources) or activates GRK2 [CA1, Cui2007, HPRD, HPRD-phos, Kinexus, PhosphoNetworks, PhosphoPoint, PhosphoSite, Reactome, SIGNOR, Wang, iPTMnet, phosphoELM; PMID 9013639, 11042191]
10. ROR2 (Tyrosine-protein kinase transmembrane receptor ROR2) activates GRK2 [SignaLink3; PMID 18848778, 23331499]
11. CALM1 (Calmodulin-1) inhibits GRK2 [CA1, Cui2007, Wang; PMID 11042191]
12. CALM2 (Calmodulin-2) inhibits GRK2 [CA1, Cui2007, Wang; PMID 11042191]
13. CALM3 (Calmodulin-3) inhibits GRK2 [CA1, Cui2007, Wang; PMID 11042191]
14. CAPN2 (Calpain-2 catalytic subunit) acts on GRK2 [HPRD, HPRD-phos; PMID 12130691]
15. PDGFRB (Platelet-derived growth factor receptor beta) activates GRK2 [SIGNOR; PMID 15994317]
16. PRKACA (cAMP-dependent protein kinase catalytic subunit alpha) activates GRK2 [HPRD, HPRD-phos, PhosphoPoint, PhosphoSite, SIGNOR, iPTMnet, phosphoELM; PMID 11278469]
17. PRKCD (Protein kinase C delta type) activates GRK2 [HPRD, HPRD-phos, Kinexus, PhosphoPoint, PhosphoSite, Reactome, SIGNOR, iPTMnet, phosphoELM; PMID 11042191]
18. PRKCG (Protein kinase C gamma type) activates GRK2 [HPRD, HPRD-phos, Kinexus, PhosphoPoint, PhosphoSite, Reactome, SIGNOR, iPTMnet, phosphoELM; PMID 11042191]
19. Signalling regulators without a cited paper, each activates GRK2: CFB, NR1I3 [Cui2007, Wang]; GRIA2, GRM2 [KEGG]; PPARA, STK11, TGFB1 [Wang]
20. Signalling regulators without a cited paper, each acts on GRK2: MAPK1, MAPK10, MAPK15, MAPK4, MAPK6, MAPK7, MAPK8, MAPK9, NLK, PRKX, PRKY [HPRD, PhosphoSite, phosphoELM]
21. FOXP3 (Forkhead box protein P3) regulates transcription of GRK2 [HTRIdb; PMID 20554955]
22. SP1 (Transcription factor Sp1) induces transcription of GRK2 [TRRUST, DoRothEA confidence D; PMID 12423667]
23. Phosphorylation at Tyr13 by SRC [KEA, PhosphoSite, SIGNOR; PMID 16725308]; EGFR [REACH, SIGNOR; PMID 23904266]
24. Ubiquitination at Lys19 by MDM2 [HPRD; PMID 17006543]
25. Ubiquitination at Lys21 by MDM2 [HPRD; PMID 17006543]
26. Phosphorylation at Ser29 by PRKCA [HPRD, KEA, PhosphoNetworks, PhosphoSite, Reactome, SIGNOR, phosphoELM; PMID 11042191]; PRKCG [HPRD, KEA, PhosphoSite, Reactome, SIGNOR, phosphoELM; PMID 11042191]; PRKCD [HPRD, KEA, PhosphoSite, Reactome, SIGNOR, phosphoELM; PMID 11042191]
27. Ubiquitination at Lys30 by MDM2 [HPRD; PMID 17006543]
28. Ubiquitination at Lys31 by MDM2 [HPRD; PMID 17006543]
29. Phosphorylation at Tyr86 by SRC [KEA, PhosphoSite, SIGNOR; PMID 16725308]
30. Phosphorylation at Tyr92 by SRC [KEA, PhosphoSite, SIGNOR; PMID 16725308]
31. Phosphorylation at Ser670 by MAPK3 [HPRD, KEA, PhosphoSite, REACH, RLIMS-P, SIGNOR, Sparser, phosphoELM; PMID 10574913, 10727525, 18088087, 18767875, 19651622, 23772028]; CDK2 [HPRD, PhosphoSite, REACH, SIGNOR, Sparser, phosphoELM; PMID 20080565, 21852138, 31432234, 33806062]; MAPK1 [HPRD, PhosphoSite, phosphoELM]; MAPK6 [HPRD, PhosphoSite, phosphoELM]; MAPK4 [HPRD, PhosphoSite, phosphoELM]; MAPK7 [HPRD, PhosphoSite, phosphoELM]; MAPK15 [HPRD, PhosphoSite, phosphoELM]; MAPK8 [HPRD, PhosphoSite, phosphoELM]; MAPK9 [HPRD, PhosphoSite, phosphoELM]; MAPK10 [HPRD, PhosphoSite, phosphoELM]; NLK [HPRD, PhosphoSite, phosphoELM]
32. Cleavage at Pro679 by CAPN2 [HPRD; PMID 12130691]
33. Phosphorylation at Ser685 by PRKACA [HPRD, KEA, PhosphoSite, SIGNOR, phosphoELM; PMID 11278469]; PRKX [HPRD, PhosphoSite, phosphoELM]; PRKY [HPRD, PhosphoSite, phosphoELM]
34. Binding partners, no direction known: GNB1 [BioGRID, HINT, Wang; PMID 10744734, 15102938, 17548351, 25238254, 27050625, 28323425, 33038544]

Intercellular roles and location: adhesion, cell adhesion, intracellular, plasma membrane
SIGNOR pathways: Oxytocin signaling
NetPath pathways: Epidermal growth factor receptor (EGFR); Follicle-stimulating hormone (FSH); Hedgehog
SignaLink pathways: T-cell receptor; WNT